PSG9 (pregnancy specific beta-1-glycoprotein 9)
Signalling relations curated in SPIKE. Organism: Homo sapiens.

- Interacts with: SMAD4 (Y2H) [PMID 15231748]; RIF1 (Y2H) [PMID 17145710]; CCR5 (Y2H) [PMID 17145710]; EEF1A1 (IP) [PMID 16169070]